# thymidylate synthase
EC 2.1.1.45
Class: Transferases > Transferring one-carbon groups > Methyltransferases
Systematic name: 5,10-methylenetetrahydrofolate:dUMP C-methyltransferase
Also called: dTMP synthase; thymidylate synthetase; methylenetetrahydrofolate:dUMP C-methyltransferase; TMP synthetase

[Reaction]
5,10-methylenetetrahydrofolate + dUMP = dihydrofolate + dTMP

[Reactions in KEGG]
dUMP + 5,10-Methylenetetrahydrofolate <=> Dihydrofolate + dTMP (R02101)

[Substrates]
5,10-methylenetetrahydrofolate; dUMP

[Products]
dihydrofolate; dTMP

[Pathways]
Pyrimidine metabolism (map00240)
One carbon pool by folate (map00670)
Metabolic pathways (map01100)

[Orthologs]
Straboviridae thymidylate synthase (TD, K26047)
thymidylate synthase (thyA, TYMS, K00560): human TYMS; budding yeast CDC21; E. coli thyA
dihydrofolate reductase / thymidylate synthase (DHFR-TS, K13998): Arabidopsis THY-1, AT2G21550, THY-2

[History]
EC 2.1.1.45 created 1976

[References]
Blakley RL. The biosynthesis of thymidylic acid. IV. Further studies on thymidylate synthase. J Biol Chem 238:2113-2118 (1963)
Lockshin A et al. Thymidylate synthetase purified to homogeneity from human leukemic cells. Proc Natl Acad Sci U S A 76:750-4 (1979) PMID:34155
Slavik K and Slavikova V. Purification of thymidylate synthetase from enzyme-poor sources by affinity chromatography. Methods Enzymol 66:709-23 (1980) PMID:6990200
WAHBA AJ and FRIEDKIN M. The enzymatic synthesis of thymidylate. I. Early steps in the purification of thymidylate synthetase of Escherichia coli. J Biol Chem 237:3794-801 (1962) PMID:13998281
